Caption: The enzymes are: CHS (chalcone synthase); CHI (chalcone-flavanone isomerase); F3H (flavanone 3-hydroxylase); FLS (flavonol synthase); FNS (flavone synthase); F3’H (flavonoid 3’-hydroxylase); F3’5’H (flavonoid 3’,5’-hydroxylase); DFR (dihydroflavonol 4-reductase); ANS (anthocyanidin synthase); GT (glycosyltransferase); MT (methyltransferase), RT (rhamnosyltransferase); and LAR (leucoanthocyanidin reductase).
Paper: Regulation of the Flavonoid Biosynthesis Pathway Genes in Purple and Black Grains of Hordeum vulgare. Olesya Yu. Shoeva, et al. PLoS One. 2016;11(10):e0163782. PMC5051897, F1
Pathway figure: Regulation of the Flavonoid Biosynthesis Pathway Genes in Purple and Black Grains of Hordeum vulgare
